# Calcium signaling pathway - Homo sapiens (human) (links and references)
KEGG pathway hsa04020
Organism: Homo sapiens (human) (Eukaryotes > Animals > Mammals > Primates)

[Network elements]
  EGF-EGFR-PLCG-ERK signaling pathway (N00023): EGF -> EGFR -> PLCG -> IP3 -> (Ca2+,DAG) -> PKC -> RAF -> MEK -> ERK -> CCND1
  EGF-EGFR-PLCG-CAMK signaling pathway (N00026): EGF -> EGFR -> PLCG -> IP3 -> Ca2+ -> CALM == CAMK
  PDGF-PDGFR-PLCG-CAMK signaling pathway (N00028): PDGF -> PDGFR -> PLCG -> IP3 -> Ca2+ -> CALM == CAMK
  EGF-EGFR-PLCG-calcineurin signaling pathway (N00147): EGF -> EGFR -> PLCG -> IP3 -> Ca2+ -> CALM == CN -> NFAT
  TGFA-EGFR-PLCG-PKC signaling pathway (N00227): TGFA -> EGFR -> PLCG -> IP3 -> (Ca2+,DAG) -> PKC -> ELK1
  CXCR4-GNAQ-PLCB/G-calcineurin signaling pathway (N00401): CXCL12 -> CXCR4 -> GNAQ -> (PLCB,PLCG) -> IP3 -> Ca2+ -> CALM == CN -> NFAT
  mAChR-Ca2+ -apoptotic pathway (N01000): ACh -> mAChR -> GNAQ -> PLCB -> IP3 -> ITPR -> Ca2+ -- MCU -> Ca2+(mito) -- MPTP -> CYCS
  TCR-PLCG-ITPR signaling pathway (N01106): (TCR+CD3+CD4) -> (LCK,FYN,ZAP70) -> (SLP76+GADS+LAT+VAV) -> PLCG -> IP3 -> ITPR -> Ca2+(cyto)
  Cytosolic Ca2+ removal, PMCA (N01429): Ca2+(cyto) -- ATP2B -> Ca2+(extracellular)
  Ca2+ entry, Voltage-gated Ca2+ channel (N01637): Ca2+(extracellular) -- CAV -> Ca2+(cyto)
  Skeletal-type VGCC-RYR signaling (N01638): CAV1.1 -> (RYR1+TRDN+JCN+CASQ) -> Ca2+(cyto)
  Cardiac-type VGCC-RYR signaling (N01639): Ca2+(extracellular) -- CAV1.2 -> Ca2+(cyto) -> (RYR2+TRDN+JCN+CASQ) -> Ca2+(cyto)
  GPCR-PLCB-ITPR signaling pathway (N01640): GPCR -> GNAQ -> PLCB -> IP3 -> ITPR -> Ca2+(cyto)
  RTK-PLCG-ITPR signaling pathway (N01641): GF -> RTK -> PLCG -> IP3 -> ITPR -> Ca2+(cyto)
  Ca2+ entry, Ligand-gated Ca2+ channel (N01642): Ca2+(extracellular) -- LGCC -> Ca2+(cyto)
  Ca2+ entry, Store-operated Ca2+ channel (N01643)
  Lysosomal Ca2+ release (N01644): PI(3.5)P2 -> MCOLN1 -> Ca2+(cyto) -> CALM == CN -> TFEB
  Cytosolic Ca2+ removal, SERCA (N01645): Ca2+(cyto) -- ATP2A -> Ca2+(er/sr)
  Regulation of SERCA (N01646): (PLN,SLN,MLN,ELN,ALN) -| ATP2A
  Ca2+/CAM-CN signaling pathway (N01647): Ca2+(cyto) -> CALM == CN -> NFAT
  Ca2+/CAM-CAMK signaling pathway (N01648): Ca2+(cyto) -> CALM == CAMK
  Ca2+-PLCD-ITPR signaling pathway (N01655): Ca2+(cyto) -> PLCD -> IP3 -> ITPR -> Ca2+(cyto)
  Ca2+/TRPC3 signaling pathway (N01741): Ca2+(cyto) -> PKC -| TRPC3 -> Ca2+(cyto)

[Drugs]
  Levodopa (JP18/USP/INN); Noradrenaline (JP18); Dinoprost (JP18/USAN/INN); Epinephrine (USP/INN); Vasopressin (JP18/USP); Atropine (USP); Ephedrine (USP); Hyoscyamine (USP); Angiotensin II (INN); Protirelin (JP18/USAN/INN); Alprostadil (JP18/USP/INN); Dexpanthenol (USP/INN); Aminophylline (USP/INN); Carvedilol (JP18/USP/INN); Cisapride (USP/INN); Cimetidine (JP18/USP/INN); Diphenhydramine (JP18/INN); Divalproex sodium (USP); Famotidine (JP18/USP/INN); Felodipine (JP18/USP/INN); Isradipine (USP/INN); Latanoprost (JAN/USP/INN); Lypressin (USAN/INN); Theophylline (JP18); Timolol (USAN); Tropicamide (JP18/USP/INN); Valproic acid (USP); Methsuximide (USP); Zafirlukast (JAN/USAN/INN); Ranitidine (USAN/INN); Nadolol (JP18/USP/INN); Nifedipine (JP18/USP/INN); Nimodipine (USP/INN); Nizatidine (JP18/USP/INN); Oxybutynin (USAN/INN); Promethazine hydrochloride (JP18/USP); Propantheline bromide (JP18/USP/INN); Promethazine (JAN/INN); Paramethadione (INN); Phenylephrine hydrochloride (JP18/USP); Dimenhydrinate (JP18/USP/INN); Caffeine (USP); Montelukast sodium (JP18/USP); Topiramate (JAN/USP/INN); Zonisamide (JP18/USP/INN); Ethosuximide (JP18/USP/INN); Glycopyrrolate (USP); Betaxolol hydrochloride (JP18/USP); Carteolol hydrochloride (JP18/USP); Labetalol hydrochloride (JP18/USP); Penbutolol sulfate (JP18/USP); Timolol maleate (JP18/USP); Guanadrel sulfate (USAN); Fenoldopam mesylate (USP); Amlodipine besylate (USP); Nicardipine hydrochloride (JP18/USAN); Nisoldipine (JAN/USAN/INN); Verapamil hydrochloride (JP18/USP); Nitrendipine (JP18/USAN/INN); Bepridil hydrochloride (USAN); Dobutamine hydrochloride (JP18/USP); Dopamine hydrochloride (JP18/USP); Bisoprolol fumarate (JP18/USP); Amiodarone hydrochloride (JP18/USP); Tolterodine (USAN/INN); Azelastine hydrochloride (JP18/USP); Clemastine fumarate (JP18/USP); Diphenhydramine hydrochloride (JP18/USP); Hydroxyzine hydrochloride (JP18/USP); Ranitidine hydrochloride (JP18/USP); Ergotamine tartrate (JP18/USP); Methylergonovine maleate (USP); Carboprost tromethamine (USP); Albuterol sulfate (USP); Bitolterol mesylate (USAN); Metaproterenol sulfate (USP); Pirbuterol acetate (USAN); Salmeterol xinafoate (JAN/USP); Terbutaline sulfate (JP18/USP); Valproate sodium (USAN); Ketamine hydrochloride (JP18/USP); Dicyclomine hydrochloride (JAN/USP); Hyoscyamine sulfate (USP); Mepenzolate bromide (JP18/INN); Methanthelinium bromide (INN); Oxybutynin chloride (USP); Tridihexethyl chloride (BAN); Orphenadrine citrate (USP); Epinephrine hydrochloride (JAN); Acetylcholine chloride (JP18/USP/INN); Hexocyclium metilsulfate (INN); Isopropamide iodide (JAN/USP/INN); Propiverine hydrochloride (JP18); Metaraminol bitartrate (JAN/USP); Methoxamine hydrochloride (JAN); Levobunolol hydrochloride (JAN/USP); Sotalol hydrochloride (JAN/USP); Methylatropine nitrate (USAN); Hydroxyzine pamoate (JP18/USP); Barnidipine hydrochloride (JAN); Ramatroban (JAN/INN); Lafutidine (JP18/INN); Isothipendyl hydrochloride (JAN); Azelnidipine (JP18/INN); Tolterodine tartrate (JAN/USP); Lemildipine (JAN/INN); Ergonovine maleate (USP); Piperidolate hydrochloride (JAN); Monatepil maleate (JAN/USAN); Cilnidipine (JP18/INN); Pheniramine maleate (JAN/USP); Carpronium chloride (JAN/INN); Olopatadine hydrochloride (JP18/USP); Tiemonium iodide (JAN/INN); Bucladesine sodium (JAN); Promethazine teoclate (JAN/INN); Ritodrine hydrochloride (JP18/USP); Solifenacin succinate (JAN/USAN/INN); Cinnarizine (JAN/USAN/INN); Pirenzepine hydrochloride (USAN); Flunarizine hydrochloride (JAN/USAN); Midodrine hydrochloride (JAN/USP); Mequitazine (JP18/INN); Dimethindene maleate (USAN); Tramazoline hydrochloride (JAN/USAN); Pirbuterol hydrochloride (JAN/USAN); Dinoprost tromethamine (JAN/USP); Clenbuterol hydrochloride (JAN/USP); Tulobuterol hydrochloride (JP18); Bevantolol hydrochloride (JAN/USAN); Formoterol fumarate (USP); Prifinium bromide (JAN/INN); Ephedrine hydrochloride (JP18/USP); Isoproterenol hydrochloride (USP); Fenoterol hydrobromide (JAN); Bunitrolol hydrochloride (JAN); Scopolamine butylbromide (JP18); Isopropyl unoprostone (JAN); Caffeine hydrate (JP18); Bupranolol hydrochloride (JP18); Roxatidine acetate hydrochloride (JP18/USAN); Amosulalol hydrochloride (JP18); Butropium bromide (JP18/INN); Bufetolol hydrochloride (JP18); Befunolol hydrochloride (JAN); Valethamate bromide (JAN); Manidipine hydrochloride (JP18); Aranidipine (JAN/INN); Etilefrine hydrochloride (JP18); Mabuterol hydrochloride (JAN); Betahistine mesilate (JP18); Efonidipine hydrochloride ethanolate (JAN); Methoxyphenamine hydrochloride (JAN); Hyoscyamine methylbromide (JAN); Bepotastine besylate (USAN); Naftopidil (JP18/INN); Nipradilol (JAN/INN); Colforsin daropate hydrochloride (JAN); Theophylline sodium acetate (JAN); Levocabastine hydrochloride (JAN/USP); Proxyphylline (JAN/INN); Bopindolol malonate (JAN); Thonzylamine hydrochloride (JAN/USAN); Arotinolol hydrochloride (JP18); Clorprenaline hydrochloride (JAN/USAN); Lercanidipine hydrochloride (JAN/USAN); Ornoprostil (JAN/INN); Bunazosin hydrochloride (JP18); Fonazine mesylate (USAN); Nilvadipine (JP18/USAN/INN); Pratosartan (JAN/INN); Taltirelin hydrate (JP18); Tiotropium bromide hydrate (JAN); Vatanidipine hydrochloride (JAN); Oxitropium bromide (JAN/INN); Aclatonium napadisilate (JAN); Indenolol hydrochloride (JP18); Travoprost (JAN/USP/INN); Gallopamil hydrochloride (JAN); N-Methylscopolamine methylsulfate (JAN); Trimetoquinol hydrochloride; Protirelin tartrate hydrate (JP18); Angiotensin II (USAN); Oxtriphylline (USP); Benidipine hydrochloride (JP18); Isoproterenol sulfate (USP); Atropine sulfate (JP18/USP); Gemeprost (JAN/USAN/INN); Metipranolol hydrochloride; Tripelennamine hydrochloride (USP); Cisapride (JAN); Isoetharine hydrochloride (USP); dl-Methylephedrine hydrochloride (JP18); Albuterol (USP); Epinephrine bitartrate (USP); l-Isoprenaline hydrochloride (JP18); Tulobuterol (JP18/INN); Papaverine hydrochloride (JP18/USP); Levalbuterol hydrochloride (USP); Bisoprolol (JAN/USAN/INN); Carboprost (USAN/INN); Verapamil (USAN/INN); Ritodrine (USAN/INN); Ketanserin (USAN/INN); Perospirone hydrochloride hydrate (JAN); Metipranolol (USAN/INN); Verlukast (USAN/INN); Primidolol (USAN/INN); Hexoprenaline sulfate (USAN); Procaterol hydrochloride (USAN); Diphenhydramine salicylate (JAN); Timepidium bromide hydrate (JP18); Dronedarone (INN); Flibanserin (USAN/INN); Orphenadrine hydrochloride; Denopamine (JAN/INN); Penfluridol (USAN/INN); Lomerizine hydrochloride (JAN); Butaclamol hydrochloride (USAN); Talibegron hydrochloride (USAN); Alprostadil alfadex (JP18); Rosaprostol (INN); Limaprost (INN); Bimatoprost (JAN/USAN/INN); Pranlukast hydrate (JP18); Adaprolol maleate (USAN); Adatanserin hydrochloride (USAN); Alprenoxime hydrochloride (USAN); Limaprost alfadex (JP18); Amiodarone (USAN/INN); Amlodipine maleate (USAN); Angiotensin amide (USAN); Antazoline phosphate (USP); Arbutamine hydrochloride (USAN); Arformoterol tartrate (USAN); Argipressin tannate (USAN); Atosiban (USAN/INN); Belfosdil (USAN/INN); Benzilonium bromide (USAN/INN); Betahistine hydrochloride (USP); Butopamine (USAN/INN); Butoxamine hydrochloride (USAN); Diphenhydramine tannate (JP18); Promethazine methylenedisalicylate (JAN); Canertinib dihydrochloride (USAN); Diphenhydramine laurylsulfate (JAN); Carboprost methyl (USAN); Carbuterol hydrochloride (USAN); Carvedilol phosphate (USAN); Choriogonadotropin alfa (USAN/INN); Cimetidine hydrochloride (USP); Clemastine (USAN); Clentiazem maleate (JAN/USAN); Colforsin (USAN/INN); Darifenacin (USAN/INN); Darodipine (USAN/INN); Dexpropranolol hydrochloride (USAN); Atropine methylbromide (JAN); Diphenhydramine citrate (USP); Dobutamine (USAN/INN); Dobutamine lactobionate (USAN); Dobutamine tartrate (USAN); Dronedarone hydrochloride (USP); Ephedrine sulfate (USP); Esoxybutynin chloride (USAN); Etafedrine hydrochloride (USAN); Etalocib (USAN); Fenoterol (USAN/INN); Flordipine (USAN/INN); Hyoscyamine hydrobromide (USP); Ibopamine (USAN/INN); Isoetharine (USP); Isoetharine mesylate (USP); Lacidipine (USAN/INN); Levalbuterol sulfate (USAN); Levalbuterol tartrate (USAN); Levdobutamine lactobionate (USAN); Levobetaxolol hydrochloride (USAN); Mebeverine hydrochloride (USAN); Methacholine chloride (JAN/USP/INN); Mibefradil dihydrochloride (USAN); Trimetoquinol hydrochloride hydrate (JP18); Norepinephrine bitartrate (USP); Pirenzepine hydrochloride hydrate (JP18); Formoterol fumarate hydrate (JP18); Pamatolol sulfate (USAN); Procaterol hydrochloride hydrate (JP18); Pelitinib (USAN/INN); Aminophylline hydrate (JP18); Perhexiline maleate (USAN); Pimagedine hydrochloride (USAN); Pyrilamine maleate (USP); Ranitidine bismuth citrate (USAN); Remacemide hydrochloride (USAN); Reproterol hydrochloride (USAN); Ridogrel (USAN/INN); Salmeterol (USAN/INN); Theophylline (USP); Theophylline sodium glycinate (USP); Tiapamil hydrochloride (USAN); Tripelennamine citrate; Tafluprost (JAN/USAN/INN); Ziconotide (USAN/INN); Pruvanserin hydrochloride (USAN); Terlipressin (USAN/INN); Oxyphenonium bromide (INN); Niperotidine (INN); Rociverine (INN); Difemerine (INN); Otilonium bromide (INN); Moxaverine (INN); Pinaverium bromide (INN); Isometheptene mucate (USP); Cimetropium bromide (JAN/INN); Mepindolol (INN); Cloranolol (INN); Fendiline (INN); Thenalidine (INN); Chloropyramine (INN); Tolpropamine (INN); Bamipine (INN); Chlorphenoxamine (INN); Fesoterodine (INN); Ornipressin (INN); Bambuterol (INN); Papaverine (BAN); Papaverine sulfate; Amlodipine (USP/INN); Amosulalol (INN); Antazoline (INN); Antazoline hydrochloride; Arformoterol (INN); Arotinolol (INN); Atosiban acetate; Atropine oxide (INN); Azelastine (INN); Bambuterol hydrochloride; Bamipine dihydrochloride; Bamipine lactate; Barnidipine (INN); Befunolol (INN); Benidipine (INN); Bepridil (INN); Betahistine (INN); Betaxolol (INN); Bitolterol (INN); Bopindolol (INN); Bucladesine (INN); Bunazosin (INN); Bupranolol (INN); Caffeine citrate (USP); Carteolol (INN); Chloropyramine hydrochloride; Chlorphenoxamine hydrochloride; Clenbuterol (INN); Cinnarizine dihydrochloride; Dicycloverine (INN); Dimetindene (INN); Dimetotiazine (INN); Dopamine (INN); Efonidipine (INN); Ergometrine (INN); Ergotamine (INN); Etilefrine (INN); Fendiline hydrochloride; Fenoldopam (INN); Fentonium bromide (INN); Flunarizine (INN); Formoterol (INN); Gallopamil (INN); Hexoprenaline (INN); Histamine (DCF); Hydroxyzine (INN); Ibopamine hydrochloride; Penbutolol (INN); Indenolol (INN); Isoprenaline (INN); Isothipendyl (INN); Ketamine (INN); Ketanserin tartrate; Labetalol (INN); Lercanidipine (INN); Levobunolol (INN); Levocabastine (INN); Levosalbutamol (INN); Manidipine (INN); Mebeverine (INN); Mepyramine (INN); Metaraminol (INN); Methoxamine (BAN); Methylergometrine (INN); Mibefradil (INN); Midodrine (INN); Montelukast (INN); Mosapride (INN); Moxaverine hydrochloride; Nicardipine (INN); Norepinephrine hydrochoride; Olopatadine (INN); Orciprenaline (INN); Orphenadrine (INN); Perhexiline (INN); Pheniramine (INN); Phenylephrine (INN); Phenylephrine tartrate; Piperidolate (INN); Pirbuterol (INN); Pirenzepine (USAN/INN); Pranlukast (INN); Procaterol (INN); Promethazine maleate; Propiverine (INN); Reproterol (INN); Roxatidine (INN); Roxatidine acetate (BAN); Sarpogrelate (INN); Solifenacin (INN); Sotalol (INN); Terbutaline (INN); Terlipressin acetate (JAN); Thonzylamine (INN); Tiaprost (INN); Tiemonium methylsulfate; Tilisolol (INN); Timolol (INN); Tramazoline (INN); Tretoquinol (INN); Tripelennamine (INN); Unoprostone (INN); Calcium valproate; Ziconotide acetate; Promethazine hibenzate; Aclidinium bromide (JAN/USAN/INN); Azilsartan (JAN/USAN/INN); Clevidipine (USAN/INN); Fesoterodine fumarate (JAN/USAN); Labradimil (INN/USAN); Levamlodipine malate (USAN); Milveterol hydrochloride (USAN); Phenylephrine bitartrate (USP); Retosiban (USAN); Sonedenoson (USAN); Indacaterol (USAN/INN); Indacaterol maleate (JAN/USAN); Darotropium bromide (USAN/INN); Mirabegron (JAN/USAN/INN); Nelotanserin (USAN/INN); Velusetrag (USAN/INN); Velusetrag hydrochloride (USAN); Vilanterol (USAN/INN); Vilanterol trifenatate (JAN/USAN); Bepotastine (USAN/INN); Ritobegron ethyl hydrochloride (JAN); Carpronium chloride hydrate (JAN); Vorapaxar (USAN/INN); Vorapaxar sulfate (JAN/USAN); Imitrodast sodium (JAN); Garomefrine hydrochloride (JAN); Kirenidipine hydrochloride (JAN); Norepinephrine hydrochloride (JAN); Cargutocin (JAN/INN); Vasopressin tannate (JAN); Theosalicin (JAN); Atopaxar (USAN); Atopaxar hydrobromide (USAN); Dacomitinib (INN); Naronapride (USAN/INN); Naronapride dihydrochloride (USAN); Temanogrel (USAN/INN); Temanogrel hydrochloride (USAN); Eplivanserin (USAN/INN); Olodaterol hydrochloride (JAN/USAN); Cerlapirdine (USAN); Cerlapirdine hydrochloride (USAN); Epelsiban (USAN); Epelsiban besylate (USAN); Olodaterol (USAN/INN); Umeclidinium (USAN); Umeclidinium bromide (JAN/USAN); Abediterol (USAN/INN); Abediterol napadisylate (USAN); Dacomitinib (USAN); Batefenterol (USAN); Batefenterol succinate (USAN); Desfesoterodine (INN); Etripamil (USAN/INN); Indacaterol acetate (JAN); Tamolarizine hydrochloride (JAN); Angiotensin II acetate (USAN); Reldesemtiv (USAN); Aminophylline dihydrate; Levamlodipine maleate (USAN); Sparsentan (JAN/USAN/INN); Amlodipine benzoate; Navafenterol (USAN); Navafenterol saccharinate (USAN); Fezolinetant (JAN/USAN); Suvecaltamide (USAN); Suvecaltamide hydrocloride (USAN); Felcisetrag (USAN/INN); Bimatoprost grenod (USAN); Nelutroctiv (USAN/INN); Ulixacaltamide (USAN/INN); Ulixacaltamide hydrochloride (USAN); Ismidenon (USAN); Apinocaltamide (USAN/INN); Dibutepinephrine (USAN/INN); Dibutepinephrine hydrochloride (USAN); Disitamab (USAN/INN); Zegocractin (USAN/INN); Surlorian (USAN/INN); Surlorian fumarate (USAN)

[Related pathways]
  MAPK signaling pathway; Phosphatidylinositol signaling system; Apoptosis; Long-term potentiation; Long-term depression

[References]
  Berridge MJ et al. Calcium signalling: dynamics, homeostasis and remodelling. Nat Rev Mol Cell Biol 4:517-29 (2003) doi:10.1038/nrm1155
  Berridge MJ et al. The versatility and universality of calcium signalling. Nat Rev Mol Cell Biol 1:11-21 (2000) doi:10.1038/35036035
  Wang MC et al. L-type voltage-gated calcium channels: understanding function through structure. FEBS Lett 564:245-50 (2004) doi:10.1016/S0014-5793(04)00253-4
  Ferrier GR and Howlett SE. Cardiac excitation-contraction coupling: role of membrane potential in regulation of contraction. Am J Physiol Heart Circ Physiol 280:H1928-44 (2001) doi:10.1152/ajpheart.2001.280.5.H1928
  Keef KD et al. Regulation of cardiac and smooth muscle Ca(2+) channels (Ca(V)1.2a,b) by protein kinases. Am J Physiol Cell Physiol 281:C1743-56 (2001) doi:10.1152/ajpcell.2001.281.6.C1743
  Hell JW et al. Differential phosphorylation of two size forms of the N-type calcium channel alpha 1 subunit which have different COOH termini. J Biol Chem 269:7390-6 (1994) PMID:8125957
  Yunker AM. Modulation and pharmacology of low voltage-activated ("T-Type") calcium channels. J Bioenerg Biomembr 35:577-98 (2003) doi:10.1023/B:JOBB.0000008025.65675.37
  Yakel JL. Calcineurin regulation of synaptic function: from ion channels to transmitter release and gene transcription. Trends Pharmacol Sci 18:124-34 (1997) PMID:9149541
  Fukunaga K and Miyamoto E. A working model of CaM kinase II activity in hippocampal long-term potentiation and memory. Neurosci Res 38:3-17 (2000) doi:10.1016/S0168-0102(00)00139-5
  Della Rocca GJ et al. Ras-dependent mitogen-activated protein kinase activation by G protein-coupled receptors. Convergence of Gi- and Gq-mediated pathways on calcium/calmodulin, Pyk2, and Src kinase. J Biol Chem 272:19125-32 (1997) PMID:9235901
  Furuichi T and Mikoshiba K. Inositol 1, 4, 5-trisphosphate receptor-mediated Ca2+ signaling in the brain. J Neurochem 64:953-60 (1995) PMID:7861177
  Bruce JI et al. Crosstalk between cAMP and Ca2+ signaling in non-excitable cells. Cell Calcium 34:431-44 (2003) doi:10.1016/S0143-4160(03)00150-7
  Lee HC et al. Structures and activities of cyclic ADP-ribose, NAADP and their metabolic enzymes. Mol Cell Biochem 193:89-98 (1999) doi:10.1007/978-1-4419-8740-2_13
  Crompton M. Mitochondrial intermembrane junctional complexes and their role in cell death. J Physiol 529 Pt 1:11-21 (2000) doi:10.1111/j.1469-7793.2000.00011.x
  Grewal SS et al. Extracellular-signal-regulated kinase signalling in neurons. Curr Opin Neurobiol 9:544-53 (1999) doi:10.1016/S0959-4388(99)00010-0
  Trushin SA et al. Protein kinase Calpha (PKCalpha) acts upstream of PKCtheta to activate IkappaB kinase and NF-kappaB in T lymphocytes. Mol Cell Biol 23:7068-81 (2003) doi:10.1128/MCB.23.19.7068-7081.2003
  Hutchins JR et al. Regulation of Cdc2/cyclin B activation in Xenopus egg extracts via inhibitory phosphorylation of Cdc25C phosphatase by Ca(2+)/calmodulin-dependent protein [corrected] kinase II. Mol Biol Cell 14:4003-14 (2003) doi:10.1091/mbc.E03-02-0061
  Tornquist K. Sphingosine 1-phosphate, sphingosine kinase and autocrine calcium signalling in thyroid cells. Acta Physiol (Oxf) 204:151-7 (2012) doi:10.1111/j.1748-1716.2011.02265.x
  Feske S. Immunodeficiency due to defects in store-operated calcium entry. Ann N Y Acad Sci 1238:74-90 (2011) doi:10.1111/j.1749-6632.2011.06240.x
  Giachini FR et al. STIM1/Orai1-mediated store-operated Ca2+ entry: the tip of the iceberg. Braz J Med Biol Res 44:1080-7 (2011) doi:10.1590/S0100-879X2011007500133
  Baba Y and Kurosaki T. [Regulation of store-operated calcium entry by STIM1]. Seikagaku 80:1123-8 (2008)
  Galione A et al. The acid test: the discovery of two-pore channels (TPCs) as NAADP-gated endolysosomal Ca(2+) release channels. Pflugers Arch 458:869-76 (2009) doi:10.1007/s00424-009-0682-y
  Beard NA et al. Ca(2+) signaling in striated muscle: the elusive roles of triadin, junctin, and calsequestrin. Eur Biophys J 39:27-36 (2009) doi:10.1007/s00249-009-0449-6
  Marty I. Triadin regulation of the ryanodine receptor complex. J Physiol 593:3261-6 (2015) doi:10.1113/jphysiol.2014.281147
  Arvanitis DA et al. Histidine-rich calcium binding protein: the new regulator of sarcoplasmic reticulum calcium cycling. J Mol Cell Cardiol 50:43-9 (2011) doi:10.1016/j.yjmcc.2010.08.021
